MNXR198238: UDP-glucose:cyanidin 3-O-rutinoside 5-O-beta-D-glucosyltransferase

Reaction: UDP (MNXM1102128) + Cyanidin 3-O-rutinoside 5-O-beta-D-glucoside (MNXM1370821) + H(+) (MNXM1) = Cyanidin 3-O-rutinoside (MNXM1363889) + UDP-alpha-D-glucose (MNXM1364019)
Mass and charge balanced.
Compounds:
- UDP (MNXM1102128; chebi:58223), C9H11N2O12P2, charge -3, SMILES O=C1C=CN([C@@H]2O[C@H](COP(=O)([O-])OP(=O)([O-])[O-])[C@@H](O)[C@H]2O)C(=O)N1
- Cyanidin 3-O-rutinoside 5-O-beta-D-glucoside (MNXM1370821; seedM:cpd09277), C33H40O20, charge 0, SMILES C[C@@H]1O[C@@H](OC[C@H]2O[C@@H](OC3=C(C4=CC=C(O)C(O)=C4)OC4=CC(=O)C=C(O[C@@H]5O[C@H](CO)[C@@H](O)[C@H](O)[C@H]5O)C4=C3)[C@H](O)[C@@H](O)[C@@H]2O)[C@H](O)[C@H](O)[C@H]1O
- H(+) (MNXM1; mnx:PROTON), H, charge 1, SMILES [H+]
- Cyanidin 3-O-rutinoside (MNXM1363889; seedM:cpd05527), C27H30O15, charge 0, SMILES C[C@@H]1O[C@@H](OC[C@H]2O[C@@H](OC3=C(C4=CC=C(O)C(O)=C4)OC4=CC(O)=CC(=O)C4=C3)[C@H](O)[C@@H](O)[C@@H]2O)[C@H](O)[C@H](O)[C@H]1O
- UDP-alpha-D-glucose (MNXM1364019; chebi:58885), C15H22N2O17P2, charge -2, SMILES O=C1C=CN([C@@H]2O[C@H](COP(=O)([O-])OP(=O)([O-])O[C@H]3O[C@H](CO)[C@@H](O)[C@H](O)[C@H]3O)[C@@H](O)[C@H]2O)C(=O)N1
EC numbers: 2.4.1.116 (cyanidin 3-O-rutinoside 5-O-glucosyltransferase)

The same reaction in each source database:
- ModelSEED rxn04634 (UDP-glucose:cyanidin 3-O-rutinoside 5-O-beta-D-glucosyltransferase; R06819): UDP-glucose + Cyanidin 3-O-rutinoside = UDP + Cyanidin 3-O-rutinoside 5-O-beta-D-glucoside
- ModelSEED rxn17501 (uridine diphosphoglucose-cyanidin 3-rhamnosylglucoside 5-O-glucosyltransferase; 2.4.1.116-RXN.c; UDP-glucose:cyanidin-3-O-D-rhamnosyl-1,6-D-glucoside 5-O-D-glucosyltransferase; UDP-glucose:cyanidin-3-O-beta-L-rhamnosyl-(1->6)-beta-D-glucoside 5-O-beta-D-glucosyltransferase; cyanidin 3-O-rutinoside 5-O-glucosyltransferase; cyanidin-3-rhamnosylglucoside 5-O-glucosyltransferase): Cyanidin-3-O-rutinosides + UDP-GLUCOSE = UDP + Cyanidin-rutinoside-glucosides
